Pathway figure: Neoglycoconjugate Containing the Human Milk Sugar LNFPIII Drives Anti-Inflammatory Activation of Antigen Presenting Cells in a CD14 Dependent Pathway
Paper: A Neoglycoconjugate Containing the Human Milk Sugar LNFPIII Drives Anti-Inflammatory Activation of Antigen Presenting Cells in a CD14 Dependent Pathway. Smanla Tundup, et al. PLoS One. 2015;10(9):e0137495. PMC4560409, Fig 8
Automatic matches of the figure's words to Homo sapiens gene names (unchecked): CD14, TLR4, SYK, RAF1, IL4, MMP9, CCL22

Caption: . Model depicts the possible signaling pathways triggered by LNGPIII-NGC to drive anti-inflammatory responses in APCs.
